Pathway: L-proline biosynthesis
Organism: Nitratidesulfovibrio vulgaris (strain DP4) (Desulfovibrio vulgaris)

Class: Amino-acid biosynthesis

Sub-pathway: L-glutamate 5-semialdehyde from L-glutamate
Step 1 of 2: Glutamate 5-kinase, gene proB (Dvul_2055), UniProt A1VF55, EC 2.7.2.11
  L-glutamate + ATP = L-glutamyl 5-phosphate + ADP [RHEA:14877]
  Location: Cytoplasm
  Evidence for the pathway: by sequence model
Step 2 of 2: Gamma-glutamyl phosphate reductase, gene proA (Dvul_1215), UniProt A1VCR9, EC 1.2.1.41
  L-glutamate 5-semialdehyde + phosphate + NADP(+) = L-glutamyl 5-phosphate + NADPH + H(+) [RHEA:19541]
  Location: Cytoplasm
  Evidence for the pathway: by sequence model
